Ether lipids and a peroxisomal riddle in sperm
Ether lipids and a peroxisomal riddle in sperm. Mayrene Horta Remedios, et al. Front Cell Dev Biol. 2023;11:1166232. PMC10309183, F5

Metabolic lipid pathways present in sperm. Proposed localization of the core peroxisomal pathway to a remnant peroxisomal compartment in close contact with mitochondria, for the synthesis ether lipid precursors with a main fatty alcohol detoxifying role. Abbreviations: Cyt c, cytochrome c; FFA, free fatty acid; FA, fatty acid; TCA, tri-carboxylic acids; CoA, coenzyme A. Created with BioRender.com.
